# SOMATOSTATIN
Organism: Homo sapiens
Source: CellChatDB complex, pathway

Members (7):
1. CORT, SST, SSTR1, SSTR2, SSTR3, SSTR4, SSTR5